Organism: Homo sapiens
Source: UniProt family, family

Members (5):
ICAM1, ICAM2, ICAM3, ICAM4, ICAM5

Category: Immunoglobulin superfamily, ICAM